MetaCyc pathway: menaquinol-9 biosynthesis

1 reaction in ModelSEED biochemistry, ordered through shared intermediates.

1. rxn25447 | RXN-9205.c | S-Adenosyl-L-methionine + DMKH2-9 <=> S-Adenosyl-homocysteine + H+ + MKH2-9 | EC 2.1.1.163

Classes: Menaquinol Biosynthesis; Quinol and Quinone Biosynthesis; Cofactor, Prosthetic Group, Electron Carrier, and Vitamin Biosynthesis

Contained in: superpathway of menaquinol-9 biosynthesis